Organism: Drosophila melanogaster

Components:
1. Sec71 (UniProt Q9VJW1)
2. Trp1 (UniProt Q9VL49)
3. Sec63 (UniProt Q9VS57)

Evidence: biological system reconstruction evidence based on inference from background scientific knowledge used in manual assertion (ECO:0005547)
References: PMID 15901661

Complex: SEC62-SEC63 complex
Complex Portal accession: CPX-26617

Required for post-translational translocation of nascent proteins into the endoplasmic reticulum. Plays a crucial role in targeting of the signal recognition particle-independent protein substrate to the protein-conducting channel and also in the assembly of the post-translocon complex.

Gene Ontology: rough endoplasmic reticulum membrane (GO:0030867); Sec62/Sec63 complex (GO:0031207); post-translational protein targeting to membrane, translocation (GO:0031204)